Relations of Homo sapiens N(1)-(5-phospho-D-ribosyl)glycinamide(1-) in Recon X, through Pathway Commons
Pathway Commons derived these pairs by rule from the database's reactions. Any PMIDs belong to those reactions, and may not test the pair.

N(1)-(5-phospho-D-ribosyl)glycinamide(1-) is produced from (6S)-5,6,7,8-tetrahydrofolate(2-) [PMID 2183217, 9328467, 9473452, 12450384]; 5-phospho-beta-D-ribosylaminium(1-); N(2)-formyl-N(1)-(5-phospho-D-ribosyl)glycinamide(2-) [PMID 2183217, 9328467, 9473452, 12450384]; glycine.
N(1)-(5-phospho-D-ribosyl)glycinamide(1-) is used to produce (6S)-5,6,7,8-tetrahydrofolate(2-) [PMID 2183217, 9328467, 9473452, 12450384]; 5-phospho-beta-D-ribosylaminium(1-); ATP(4-); N(2)-formyl-N(1)-(5-phospho-D-ribosyl)glycinamide(2-) [PMID 2183217, 9328467, 9473452, 12450384]; glycine.
N(1)-(5-phospho-D-ribosyl)glycinamide(1-) reacts with 10-formyltetrahydrofolate(2-) [PMID 2183217, 9328467, 9473452, 12450384]; ADP; hydrogenphosphate.